Candidate Homo sapiens genes, from OCR of the figure and alias matching: LRRK2, DNAJC13, VPS35, DNAJC6, VPS13C, SYNJ1, CTSD, TMEM175, ATP13A2, SMPD1, SCARB2, UCHL1, PRKN, FBXO7, PINK1
Candidate Mus musculus genes, from OCR of the figure and alias matching: Lrrk2, Dnajc13, Vps35, Dnajc6, Vps13c, Synj1, Ctsd, Tmem175, Atp13a2, Smpd1, Scarb2, Uchl1, Prkn, Fbxo7, Pink1

Caption: The autophagy–lysosomal–endosomal system and the Parkinson’s disease (PD)-related proteins. Lysosomes are the terminal compartment where the intracellular macromolecules delivered by autophagy (orange) and the extracellular macromolecules delivered by endocytosis (green) are degraded. Three types of autophagy are described in mammalian cells: macroautophagy, microautophagy, and chaperone-mediated autophagy (CMA). Macroautophagy eliminates intracellular components including proteins and organelles; these substrates are enclosed in a double membrane vesicle called an autophagosome (APH) that can be directly fused with lysosomes forming an autolysosome (AL). Alternatively, an APH can also first fuse with a late endosome (LE) to form an amphisome (AMPH) before fusing with the lysosome in order to degrade the cargo. Extracellular macromolecules and plasma membrane components can also be eliminated inside the lysosomes by endocytosis. Following the internalization, cargo is transported to early endosomes (EEs), the initial sorting station in the endocytic pathway; then EEs can be sorted into different routes, recycled back to the cell surface, enter the retrograde pathway to be sent to the trans-Golgi network (TGN), or maturate into multivesicular bodies (MVB) or late endosomes (LE), which enter the degradation pathway, and finally merge with the lysosome. PD-related proteins are listed alongside the pathway or organelle in which they are involved.
Paper: The Emerging Role of the Lysosome in Parkinson’s Disease. Alba Navarro-Romero, et al. Cells. 2020 Nov;9(11):2399. PMC7692401, F1
Pathway figure: Autophagy–lysosomal–endosomal system and the Parkinson’s disease (PD)-related proteins
